A drug

Properties
* Formula: C23H38O6
* Exact mass: 410.2668
* Mol weight: 410.54

Efficacy
* Anti-ulcerative, Prostaglandin E1 receptor agonist

Targets
* PTGER1

Pathways of the targets
* Calcium signaling pathway (hsa04020)
* Neuroactive ligand-receptor interaction (hsa04080)

Class
* Hormonal agent
* DG01961  Prostaglandin derivative
* DG01611  Prostaglandin E1 derivative
* Gastrointestinal agent
* DG01975  Agents for peptic ulcer

The drug described above: Ornoprostil (JAN/INN)
KEGG drug D01869
Also called: Ronok (TN)

Classification
* Drug groups > Hormonal agent > DG01961  Prostaglandin derivative > DG01611  Prostaglandin E1 derivative
* Drug groups > Gastrointestinal agent > DG01975  Agents for peptic ulcer
* Target-based classification of drugs > G Protein-coupled receptors > Rhodopsin family > Prostaglandin > PTGER1

Comment
* Prostaglandin derivative

Cross-references
* CAS: 70667-26-4
* PubChem: 7848931
* ChEBI: 31937
* LigandBox: D01869
* NIKKAJI: J23.224F
